Kinetic measurements of one enzymatic reaction
Homo sapiens: aldehyde dehydrogenase (NAD+) (EC 1.2.1.3). Source: Kinetics and Specificity of Human Liver Aldehyde Dehydrogenases toward Aliphatic, Aromatic, and Fused Polycyclic Aldehydes (PMID 8605195).
  forward direction; tissue liver; pH 9.5, 25 °C; Km(p-(dimethylamino)benzaldehyde) 6e-08 ± 2e-08 M, kcat 2.133 ± 0.2667 s^-1
Homo sapiens: aldehyde dehydrogenase (NAD+) (EC 1.2.1.3), ALDH2 (P05091). Source: Kinetics and Specificity of Human Liver Aldehyde Dehydrogenases toward Aliphatic, Aromatic, and Fused Polycyclic Aldehydes (PMID 8605195).
  forward direction; tissue liver; pH 9.5, 25 °C; Km(p-(dimethylamino)benzaldehyde) 2e-08 ± 2e-09 M, kcat 2.333 ± 0.6667 s^-1

Reaction: NAD+ + H2O + p-(dimethylamino)benzaldehyde <-> NADH + H+ + p-(dimethylamino)benzoate (SABIO-RK)